2-(4-methoxyphenyl)-1-(1-pentyl-indol-3-yl)methanone
Mus musculus, Comparative Toxicogenomics Database, MeSH C000613875

Effects on cell and tissue processes:
- 2-(4-methoxyphenyl)-1-(1-pentyl-indol-3-yl)methanone results in increased negative regulation of locomotion involved in locomotory behavior (PMID 26875756)
